Reaction: H2O + alpha-Melanotropin <-> Lys-Pro-Val + Met-Glu-His-Phe-Arg-Trp-Gly + Acetyl-Ser-Tyr-Ser (SABIO-RK)
MetaNetX Reaction: MNXR172334

Mus musculus: meprin A (EC 3.4.24.18).
  alpha-Melanotropin + H2O => Met-Glu-His-Phe-Arg-Trp-Gly + Lys-Pro-Val + Acetyl-Ser-Tyr-Ser; rate law Michaelis-Menten; pH 8.7; concentration(unknown compound) 1.6e-08 M, kcat/Km(alpha-Melanotropin) 9.6e+05 M^-1 s^-1, kcat 34.5 s^-1, Km(alpha-Melanotropin) 3.6e-05 M
Also curated for: Mus musculus EC 3.4.24.18 meprin A (PMID 1883833).